Reaction: Aryl-Alcohol + NADP(+) = an aromatic aldehyde + NADPH
Not balanced or not checked.
Compounds:
- Aryl-Alcohol (MNXM491612; seedM:cpd22398), HO*, charge 0, SMILES [*]O[H]
- NADP(+) (MNXM5; chebi:58349), C21H25N7O17P3, charge -3, SMILES NC(=O)C1=CC=C[N+]([C@@H]2O[C@H](COP(=O)([O-])OP(=O)([O-])OC[C@H]3O[C@@H](N4C=NC5=C4N=CN=C5N)[C@H](OP(=O)([O-])[O-])[C@@H]3O)[C@@H](O)[C@H]2O)=C1
- an aromatic aldehyde (MNXM5058; chebi:33855), CHO*, charge 0, SMILES [*]C=O
- NADPH (MNXM738702; chebi:57783), C21H26N7O17P3, charge -4, SMILES NC(=O)C1=CN([C@@H]2O[C@H](COP(=O)([O-])OP(=O)([O-])OC[C@H]3O[C@@H](N4C=NC5=C4N=CN=C5N)[C@H](OP(=O)([O-])[O-])[C@@H]3O)[C@@H](O)[C@H]2O)C=CC1

The same reaction in each source database:
- ModelSEED: NADP + Aryl-Alcohol = NADPH + H+ + Aryl-Aldehyde

Names: NADPH-linked benzaldehyde reductase; ARYL-ALCOHOL-DEHYDROGENASE-NADP+-RXN.c; aryl alcohol dehydrogenase (nicotinamide adenine dinucleotide phosphate); aryl-alcohol dehydrogenase (NADP); aryl-alcohol dehydrogenase (NADP+); aryl-alcohol:NADP+ oxidoreductase; coniferyl alcohol dehydrogenase; aryl-alcohol dehydrogenase (NADP(+))
EC numbers: 1.1.1.91 (aryl-alcohol dehydrogenase (NADP(+)))
Source identifiers: ModelSEED rxn19185
MetaNetX MNXR175315
